LARC complex (LCR-associated remodeling complex)
Homo sapiens, CORUM

LARC binds to the hypersensitive 2 (HS2)-Maf recognition element (MARE) DNA in a sequence-specific manner and remodels nucleosomes.

Functions: DNA binding; nucleus; DNA topological change; chromosome organization
Purification: affinity chromatography technology; chromatography technology
Reference: PMID 16217013

Subunits (19):
- SMARCC1 (SWI/SNF related BAF chromatin remodeling complex subunit C1): SWI/SNF complex subunit SMARCC1
- GATAD2B (GATA zinc finger domain containing 2B): Transcriptional repressor p66-beta
- MTA2 (metastasis associated 1 family member 2): Metastasis-associated protein MTA2
- ACTL6A (actin like 6A): Actin-like protein 6A
- SMARCA4 (SWI/SNF related BAF chromatin remodeling complex subunit ATPase 4): Transcription activator BRG1
- MBD3 (methyl-CpG binding domain protein 3): Methyl-CpG-binding domain protein 3
- ACTB (actin beta): Actin, cytoplasmic 1
- HDAC1 (histone deacetylase 1): Histone deacetylase 1
- MBD2 (methyl-CpG binding domain protein 2): Methyl-CpG-binding domain protein 2
- HDAC2 (histone deacetylase 2): Histone deacetylase 2
- RBBP4 (RB binding protein 4, chromatin remodeling factor): Histone-binding protein RBBP4
- SMARCC2 (SWI/SNF related BAF chromatin remodeling complex subunit C2): SWI/SNF complex subunit SMARCC2
- HNRNPC (heterogeneous nuclear ribonucleoprotein C): Heterogeneous nuclear ribonucleoproteins C1/C2
- SMARCB1 (SWI/SNF related BAF chromatin remodeling complex subunit B1): SWI/SNF-related matrix-associated actin-dependent regulator of chromatin subfamily B member 1
- DPF2 (double PHD fingers 2): Zinc finger protein ubi-d4
- CHD4 (chromodomain helicase DNA binding protein 4): Chromodomain-helicase-DNA-binding protein 4
- ARID1A (AT-rich interaction domain 1A): AT-rich interactive domain-containing protein 1A
- SMARCD2 (SWI/SNF related BAF chromatin remodeling complex subunit D2): SWI/SNF-related matrix-associated actin-dependent regulator of chromatin subfamily D member 2
- SMARCE1 (SWI/SNF related BAF chromatin remodeling complex subunit E1): SWI/SNF-related matrix-associated actin-dependent regulator of chromatin subfamily E member 1
